Pathway figure: Schematic and simplified representation of the class I PI3Ks/Akt/mTOR pathway, some of the main cellular functions regulated by it, and the main family of inhibitors targeting it
Paper: Phosphoinositide 3-Kinase-Dependent Signalling Pathways in Cutaneous Squamous Cell Carcinomas. Joanna M. Janus, et al. Cancers (Basel). 2017 Jul;9(7):86. PMC5532622, F3
Possible Homo sapiens genes, matched automatically to the figure's text: AKT3, PIK3R3, AKT1, PIK3CG, PIK3CD, PIK3CA, AKT2, PIK3R4, PIK3R6, PIK3R5, PIK3CB, MTOR
